Bidirectional Relationship Between Cancer Epigenetics and Metabolism
The Bidirectional Relationship Between Cancer Epigenetics and Metabolism. Luke T. Izzo, et al. Annu Rev Cancer Biol. ;5(1):235-257. PMC8186467, F2

Deficiency in epigenetic enzymes alters expression of metabolic genes. (a) BCAT1 expression is suppressed by histone methylation. Loss of repressive histone methylation occurs with EZH2 deficiency, as well as some cancers treated with sublethal tyrosine kinase inhibition. BCAT1 catalyzes the reversible transamination of BCAAs to BCKAs using αKG as an amino group acceptor and glutamate as an amino group donor. The substrates and products of the reaction catalyzed by BCAT1 impact the generation of downstream metabolites such as GSH and impinge on TET2 and mTORC1 activity. (b) The system xc− cysteine-glutamate antiporter is a dimer of SLC7A11 and SLC3A2. Expression levels of SLC7A11 are regulated by ARID1A and BAP1. System xc− transports intracellular cystine, which is needed to synthesize glutathione. Figure adapted from images created in Biorender. Abbreviations: αKG, alpha-ketoglutarate; BCAAs, branched-chain amino acids; BCKAs, branched-chain alpha-keto acids; GPx, glutathione peroxidase; GR, glutathione reductase; GSH, reduced glutathione; GSSG,oxidized glutathione; PPP, pentose phosphate pathway; ROS, reactive oxygen species.

Text mining of the figure suggests these Homo sapiens genes: SLC3A2, SLC7A11, BCAT1, ARID1A, BAP1, EZH2, TET2
Text mining of the figure suggests these Mus musculus genes: Slc3a2, Slc7a11, Bcat1, Arid1a, Bap1, Ezh2, Tet2
